Candidate Homo sapiens genes, from OCR of the figure and alias matching: GATA3, DHDDS, FGFR3, LPL, SLC7A7, PHLDA2, SLC26A4

Caption: Schematic representation of xanthophyll synthesis in red algae. DOXP-synthase (DXS), DOXP reductoisomerase (DXR), isopentenyl pyrophosphate (IPP), dimethylallyl pyrophosphate (DMAPP), geranylgeranyl pyrophosphate (GGPP), GGPP synthase (GGPPS), phytoene synthase (PSY), phytoene desaturase (PDS), z-carotene desaturase (z-CDS), lycopene β-cyclase (LCYB), lycopene ε-cyclase (LCYE), and zeaxanthin epoxidase (ZEP). The lightning symbol indicates that light has an effect over the carotenogenic gene expression of the enzyme. The upstream lycopene synthesis pathway is as described for plants and algae, modified from []. Downstream of lycopene corresponds to the synthesis pathways particularly of Pyropia yezoensis, although enzymes unique to Bangiales have not yet been described; modified from [].
Paper: Enhancement of Xanthophyll Synthesis in Porphyra/Pyropia Species (Rhodophyta, Bangiales) by Controlled Abiotic Factors: A Systematic Review and Meta-Analysis. Florentina Piña, et al. Mar Drugs. 2021 Apr;19(4):221. PMC8071490, F1
Pathway figure: Xanthophyll synthesis in red algae
